Enzyme: SpoIVB peptidase
EC 3.4.21.116
Class: Hydrolases > Acting on peptide bonds (peptidases) > Serine endopeptidases
Also called: sporulation factor IV B protease

## Reaction
Self-cleaves Val52!Asn53, Ala62!Phe63 and Val74!Thr75 at the N-terminus of SpoIVB

## Comment
This enzyme plays a central role in a regulatory checkpoint (the sigmaK checkpoint), which coordinates gene expression during the later stages of spore formation in Bacillus subtilis [1,3]. The enzyme activates proteolytic processing of a sporulation-specific sigma factor, pro-sigmaK, to its mature and active form, sigmaK, by self-cleavage [1,3]. The enzyme is also subject to secondary proteolysis, which presumably inactivates SpoIVB [3]. The enzyme is also essential for the formation of heat-resistant spores. Belongs in peptidase family S55.

## Orthologs
stage IV sporulation protein B (spoIVB, K06399)

## History
EC 3.4.21.116 created 2006

## References
Wakeley PR et al. Proteolysis of SpolVB is a critical determinant in signalling of Pro-sigmaK processing in Bacillus subtilis. Mol Microbiol 36:1336-48 (2000) PMID:10931284
Hoa NT et al. The PDZ domain of the SpoIVB serine peptidase facilitates multiple functions. J Bacteriol 183:4364-73 (2001) PMID:11418578
Hoa NT et al. The Bacillus subtilis signaling protein SpoIVB defines a new family of serine peptidases. J Bacteriol 184:191-9 (2002) PMID:11741860
Dong TC and Cutting SM. SpoIVB-mediated cleavage of SpoIVFA could provide the intercellular signal to activate processing of Pro-sigmaK in Bacillus subtilis. Mol Microbiol 49:1425-34 (2003) PMID:12940997
